Pathway: terpenoid biosynthesis
Organism: Penicillium patulum (Penicillium griseofulvum)

Class: Secondary metabolite biosynthesis

Member: Silphinene synthase peniA, gene peniA, UniProt A0A516F405, EC 4.2.3.-
  (2E,6E)-farnesyl diphosphate => silphinene + diphosphate [RHEA:78655] PMID:30908782
  Cofactors: Mg(2+)
  Evidence for the pathway: experimental (PMID:30908782)
Member: Cytochrome P450 monooxygenase peniB, gene peniB, UniProt A0A516F411, EC 1.-.-.-
  silphinene-15-oate + 2 reduced [NADPH--hemoprotein reductase] + 2 O2 => gamma-lactone-2-keto[5.5.5.5]fenestrane + 2 oxidized [NADPH--hemoprotein reductase] + 3 H2O + H(+) [RHEA:78659] PMID:30908782
  Cofactors: heme
  Location: Membrane; Single-pass membrane protein
  Function: Cytochrome P450 monooxygenase; part of the gene cluster that mediates the biosynthesis of penifulvin A, a potent insecticidal sesquiterpene that features a [5.5.5.6]dioxafenestrane ring (PubMed:30908782). Within the pathway, peniB catalyzes the multi-step oxidation of silphinene to synthesize gamma-lactone-2-keto[5.5.5.5]fenestrane, including oxidation of the C15 methylgroup in silphinene to form silphinene-15-oic acid, activationof the C1-C2 double bond to form the gamma-lactone-2-hydroxy[5.5.5.5]fenestrane, and dehydrogenation of the hydroxy group at C2 of gamma-lactone-2-hydroxy[5.5.5.5]fenestrane to generate gamma-lactone-2-keto[5.5.5.5]fenestrane (PubMed:30908782). The first step of the pathway is performed by the sesquiterpene cyclase peniA that generates the angular triquinane scaffold silphinene via cyclization of the linear farnesyl pyrophosphate (FPP). The cytochrome P450 monooxygenase peniB and the flavin-dependent monooxygenase peniC then catalyze a series of oxidation reactions to transform silphinene into penifulvin A (PubMed:30908782).
  Evidence for the pathway: experimental (PMID:30908782)
Member: Baeyer-Villiger monooxygenase peniC, gene peniC, UniProt A0A516F3Z6, EC 1.14.13.-
  gamma-lactone-2-keto[5.5.5.5]fenestrane + NADPH + O2 + H(+) => penifulvin A + NADP(+) + H2O [RHEA:78663] PMID:30908782
  Cofactors: FAD
  Evidence for the pathway: experimental (PMID:30908782)
